Reaction: a reduced two electron carrier (MNXM36) + cholesterol (MNXM726122) + O2 (MNXM735438) = 25-hydroxycholesterol (MNXM740834) + Acceptor (MNXM8975) + H2O (WATER)
Not balanced or not checked.

The same reaction in each source database:
- MetaCyc: cholesterol + a reduced two electron carrier + dioxygen => 25-hydroxycholesterol + an oxidized electron carrier + H2O
- ModelSEED: O2 + Cholesterol + Donor-H2 = H2O + 25-Hydroxycholesterol + Acceptor

Names: cholesterol 25-hydroxylase; 1.14.99.38-RXN.c; cholesterol 25-monooxygenase; cholesterol,hydrogen-donor:oxygen oxidoreductase (25-hydroxylating)
EC numbers: 1.14.99.38 (cholesterol 25-monooxygenase)
Source identifiers: MetaCyc 1.14.99.38-RXN, ModelSEED rxn17144
MetaNetX MNXR114950
